globo-series glycosphingolipids biosynthesis
Source: HumanCyc, through Pathway Commons. Organism: Homo sapiens.
Genes (9): A4GALT, B3GALNT1, B3GALT5, B4GALT6, FUT1, FUT2, GBGT1, ST3GAL2, UGCG
Small molecules (16): CMP-N-acetyl-beta-neuraminate(2-); GDP-beta-L-fucose(2-); MSGG; N-acetyl-alpha-D-galactosaminyl-(1->3)-N-acetyl-beta-D-galactosaminyl-(1->3)-alpha-D-galactosyl-(1->4)-beta-D-galactosyl-(1->4)-beta-D-glucosylceramide; N-acetyl-beta-D-galactosaminyl-(1->3)-alpha-D-galactosyl-(1->4)-beta-D-galactosyl-(1->4)-beta-D-glucosylceramide; N-acylsphingosine; UDP(3-); UDP-N-acetyl-alpha-D-galactosamine(2-); UDP-alpha-D-galactose(2-); UDP-alpha-D-glucose(2-); alpha-D-galactosyl-(1->4)-beta-D-galactosyl-(1->4)-beta-D-glucosylceramide; alpha-L-Fuc-(1->2)-beta-D-Gal-(1->3)-beta-D-GalNAc-(1->3)-alpha-D-Gal-(1->4)-beta-D-Gal-(1->4)-beta-D-Glc-(1->1')-Cer; beta-D-Galp-(1->3)-beta-D-GalpNAc-(1->3)-alpha-D-Galp-(1->4)-beta-D-Galp-(1->4)-beta-D-Glcp-(1<->1')-Cer; beta-D-galactosyl-(1->4)-beta-D-glucosyl-(1<->1)-N-acylsphingosine; beta-D-glucosyl-N-acylsphingosine; cytidine 5'-monophosphate(2-)
Pathway Commons derived these pairs by rule from the database's reactions. Any PMIDs belong to those reactions, and may not test the pair.

Relations between its molecules:
A4GALT catalyses a step that precedes the step catalysed by B3GALNT1 [PMID 9582303, 10747952, 10748143, 10993897, 11896312, 12023287 and 1 more].
B3GALNT1 catalyses a step that precedes the step catalysed by B3GALT5 [PMID 10837462, 10993897, 12023287]; GBGT1 [PMID 10506200, 10993897, 12023287, 23255552].
B3GALT5 catalyses a step that precedes the step catalysed by FUT1 [PMID 10837462, 18685093]; FUT2 [PMID 804484, 3349045, 6588382, 7876235, 7912436, 9219535 and 7 more]; ST3GAL2 [PMID 10837462, 12716912].
B4GALT6 catalyses a step that precedes the step catalysed by A4GALT [PMID 10320813, 10747952, 10748143, 11896312, 12888565, 23882130 and 2 more].
UGCG catalyses a step that precedes the step catalysed by B4GALT6 [PMID 8643456, 10320813, 14662772, 15799713, 23290777, 23882130 and 2 more].
beta-D-galactosyl-(1->4)-beta-D-glucosyl-(1<->1)-N-acylsphingosine is consumed under control of A4GALT [PMID 10747952, 10748143, 11896312, 12888565].
N-acetyl-beta-D-galactosaminyl-(1->3)-alpha-D-galactosyl-(1->4)-beta-D-galactosyl-(1->4)-beta-D-glucosylceramide is consumed under control of B3GALT5 [PMID 10837462]; GBGT1 [PMID 10506200, 23255552].
alpha-D-galactosyl-(1->4)-beta-D-galactosyl-(1->4)-beta-D-glucosylceramide is consumed under control of B3GALNT1 [PMID 9582303, 10993897, 12023287].
beta-D-glucosyl-N-acylsphingosine is consumed under control of B4GALT6 [PMID 10320813, 23882130, 24498430, 33673027].
N-acylsphingosine is consumed under control of UGCG [PMID 8643456, 14662772, 15799713, 23290777].
GDP-beta-L-fucose(2-) is consumed under control of FUT1 [PMID 2118655, 7876235, 9226185, 9299444, 18685093]; FUT2 [PMID 804484, 2118655, 6588382, 7876235, 7912436, 9219535 and 3 more].
CMP-N-acetyl-beta-neuraminate(2-) is consumed under control of ST3GAL2 [PMID 7901202, 8027041, 8288606, 8333853, 8611500, 8920913 and 9 more].
UDP-alpha-D-glucose(2-) is consumed under control of UGCG [PMID 8643456].
beta-D-Galp-(1->3)-beta-D-GalpNAc-(1->3)-alpha-D-Galp-(1->4)-beta-D-Galp-(1->4)-beta-D-Glcp-(1<->1')-Cer is consumed under control of FUT1, FUT2 [PMID 18685093]; ST3GAL2 [PMID 9266697, 12716912].
UDP-alpha-D-galactose(2-) is consumed under control of A4GALT [PMID 10747952, 10748143, 11896312, 12888565]; B3GALT5 [PMID 3349045, 9582303, 10212226, 10837462, 12222957]; B4GALT6 [PMID 1714903, 9435216, 9597550, 10320813, 11588157, 11901181 and 5 more].
UDP-N-acetyl-alpha-D-galactosamine(2-) is consumed under control of B3GALNT1 [PMID 10993897, 12023287]; GBGT1 [PMID 23255552].
beta-D-galactosyl-(1->4)-beta-D-glucosyl-(1<->1)-N-acylsphingosine is used to produce alpha-D-galactosyl-(1->4)-beta-D-galactosyl-(1->4)-beta-D-glucosylceramide [PMID 10748143, 12888565]; UDP(3-) [PMID 1601877, 7890749, 10748143, 11018043, 11283017, 12888565 and 3 more].
N-acetyl-beta-D-galactosaminyl-(1->3)-alpha-D-galactosyl-(1->4)-beta-D-galactosyl-(1->4)-beta-D-glucosylceramide is used to produce N-acetyl-alpha-D-galactosaminyl-(1->3)-N-acetyl-beta-D-galactosaminyl-(1->3)-alpha-D-galactosyl-(1->4)-beta-D-galactosyl-(1->4)-beta-D-glucosylceramide, beta-D-Galp-(1->3)-beta-D-GalpNAc-(1->3)-alpha-D-Galp-(1->4)-beta-D-Galp-(1->4)-beta-D-Glcp-(1<->1')-Cer; UDP(3-) [PMID 10506200].
alpha-D-galactosyl-(1->4)-beta-D-galactosyl-(1->4)-beta-D-glucosylceramide is used to produce N-acetyl-beta-D-galactosaminyl-(1->3)-alpha-D-galactosyl-(1->4)-beta-D-galactosyl-(1->4)-beta-D-glucosylceramide; UDP(3-) [PMID 9582303, 10993897].
beta-D-glucosyl-N-acylsphingosine is used to produce UDP(3-), beta-D-galactosyl-(1->4)-beta-D-glucosyl-(1<->1)-N-acylsphingosine [PMID 23882130, 24498430, 33673027].
N-acylsphingosine is used to produce beta-D-glucosyl-N-acylsphingosine [PMID 8643456, 14662772, 15799713, 23290777]; UDP(3-) [PMID 423891, 8643456, 9125199, 14662772, 15799713, 23290777].
GDP-beta-L-fucose(2-) is used to produce alpha-L-Fuc-(1->2)-beta-D-Gal-(1->3)-beta-D-GalNAc-(1->3)-alpha-D-Gal-(1->4)-beta-D-Gal-(1->4)-beta-D-Glc-(1->1')-Cer.
CMP-N-acetyl-beta-neuraminate(2-) is used to produce MSGG; cytidine 5'-monophosphate(2-) [PMID 2373995, 7559389, 7901202, 8027041, 8288606, 8333853 and 36 more].
UDP-alpha-D-glucose(2-) is used to produce UDP(3-), beta-D-glucosyl-N-acylsphingosine.
beta-D-Galp-(1->3)-beta-D-GalpNAc-(1->3)-alpha-D-Galp-(1->4)-beta-D-Galp-(1->4)-beta-D-Glcp-(1<->1')-Cer is used to produce MSGG, alpha-L-Fuc-(1->2)-beta-D-Gal-(1->3)-beta-D-GalNAc-(1->3)-alpha-D-Gal-(1->4)-beta-D-Gal-(1->4)-beta-D-Glc-(1->1')-Cer; cytidine 5'-monophosphate(2-) [PMID 9266697].
UDP-alpha-D-galactose(2-) is used to produce beta-D-galactosyl-(1->4)-beta-D-glucosyl-(1<->1)-N-acylsphingosine [PMID 23882130, 24498430, 33673027]; alpha-D-galactosyl-(1->4)-beta-D-galactosyl-(1->4)-beta-D-glucosylceramide [PMID 10748143, 12888565]; UDP(3-) [PMID 806951, 1714903, 2333095, 6156677, 7072193, 8631849 and 31 more]; beta-D-Galp-(1->3)-beta-D-GalpNAc-(1->3)-alpha-D-Galp-(1->4)-beta-D-Galp-(1->4)-beta-D-Glcp-(1<->1')-Cer.
UDP-N-acetyl-alpha-D-galactosamine(2-) is used to produce N-acetyl-alpha-D-galactosaminyl-(1->3)-N-acetyl-beta-D-galactosaminyl-(1->3)-alpha-D-galactosyl-(1->4)-beta-D-galactosyl-(1->4)-beta-D-glucosylceramide, N-acetyl-beta-D-galactosaminyl-(1->3)-alpha-D-galactosyl-(1->4)-beta-D-galactosyl-(1->4)-beta-D-glucosylceramide, UDP(3-).
A4GALT controls production of UDP(3-), alpha-D-galactosyl-(1->4)-beta-D-galactosyl-(1->4)-beta-D-glucosylceramide [PMID 10747952, 10748143, 11896312, 12888565].
B3GALNT1 controls production of N-acetyl-beta-D-galactosaminyl-(1->3)-alpha-D-galactosyl-(1->4)-beta-D-galactosyl-(1->4)-beta-D-glucosylceramide [PMID 10993897, 12023287]; UDP(3-) [PMID 9582303, 10993897, 12023287].
B3GALT5 controls production of UDP(3-) [PMID 3349045, 9582303, 10212226, 10837462, 12222957]; beta-D-Galp-(1->3)-beta-D-GalpNAc-(1->3)-alpha-D-Galp-(1->4)-beta-D-Galp-(1->4)-beta-D-Glcp-(1<->1')-Cer [PMID 10837462].
B4GALT6 controls production of beta-D-galactosyl-(1->4)-beta-D-glucosyl-(1<->1)-N-acylsphingosine [PMID 10320813, 11172001, 23882130, 24498430, 33673027]; UDP(3-) [PMID 1714903, 7930586, 9435216, 9597550, 10320813, 11172001 and 6 more].
Each of FUT1, FUT2 controls production of alpha-L-Fuc-(1->2)-beta-D-Gal-(1->3)-beta-D-GalNAc-(1->3)-alpha-D-Gal-(1->4)-beta-D-Gal-(1->4)-beta-D-Glc-(1->1')-Cer [PMID 18685093].
GBGT1 controls production of N-acetyl-alpha-D-galactosaminyl-(1->3)-N-acetyl-beta-D-galactosaminyl-(1->3)-alpha-D-galactosyl-(1->4)-beta-D-galactosyl-(1->4)-beta-D-glucosylceramide [PMID 23255552]; UDP(3-) [PMID 10506200, 23255552].
ST3GAL2 controls production of MSGG [PMID 12716912]; cytidine 5'-monophosphate(2-) [PMID 7901202, 8027041, 8288606, 8333853, 8611500, 8920913 and 8 more].
UGCG controls production of UDP(3-), beta-D-glucosyl-N-acylsphingosine [PMID 8643456, 14662772, 15799713, 23290777].
beta-D-galactosyl-(1->4)-beta-D-glucosyl-(1<->1)-N-acylsphingosine reacts with UDP-alpha-D-galactose(2-) [PMID 10748143, 12888565].
N-acetyl-beta-D-galactosaminyl-(1->3)-alpha-D-galactosyl-(1->4)-beta-D-galactosyl-(1->4)-beta-D-glucosylceramide reacts with UDP-N-acetyl-alpha-D-galactosamine(2-), UDP-alpha-D-galactose(2-).
alpha-D-galactosyl-(1->4)-beta-D-galactosyl-(1->4)-beta-D-glucosylceramide reacts with UDP-N-acetyl-alpha-D-galactosamine(2-).
beta-D-glucosyl-N-acylsphingosine reacts with UDP-alpha-D-galactose(2-) [PMID 23882130, 24498430, 33673027].
N-acylsphingosine reacts with UDP-alpha-D-glucose(2-).
GDP-beta-L-fucose(2-) reacts with beta-D-Galp-(1->3)-beta-D-GalpNAc-(1->3)-alpha-D-Galp-(1->4)-beta-D-Galp-(1->4)-beta-D-Glcp-(1<->1')-Cer.
CMP-N-acetyl-beta-neuraminate(2-) reacts with beta-D-Galp-(1->3)-beta-D-GalpNAc-(1->3)-alpha-D-Galp-(1->4)-beta-D-Galp-(1->4)-beta-D-Glcp-(1<->1')-Cer [PMID 9266697].